Rpn2: innate immunity interactions
Curated in InnateDB. Organism: Mus musculus.

Eed interacts with Rpn2 (physical association). coimmunoprecipitation, stem cell, embryo, PMID 24457600; affinity chromatography technology, PMID 24457600